CAHM (Homo sapiens): relations recorded in Comparative Toxicogenomics Database

CAHM is affected by 17beta-estradiol [PMID 31614463]; Lactic Acid [PMID 30851411]; perfluorohexanesulfonic acid [PMID 25812627]; perfluorononanoic acid [PMID 25812627]; perfluorooctanoic acid [PMID 25812627]; sunitinib [PMID 31533062]; valproic acid [PMID 26272509].